Organism: Homo sapiens

Complexes listed under this subunit:
- [this subunit] x2 [PDB; PDB:6b4k, PDB:3ews, PDB:3fht]

Subunit: DDX19B